Oxidized-Plastocyanins (cpd27746) in ModelSEED biochemistry

formula CuR8, charge 2; SMILES *[*][Cu+2]([*]*)([*]*)[*]*

Synonyms: an oxidized plastocyanin

MetaCyc Oxidized-Plastocyanins

Formed in:
- hn + Oxidized-ferredoxins + Plastocyanin-Reduced <=> Oxidized-Plastocyanins + Reduced-ferredoxins (rxn26754, EC 1.97.1.12)
- O2 [outside] + 8 H+ [outside] + 4 Plastocyanin-Reduced [inside] <=> 2 H2O [outside] + 4 H+ [inside] + 4 Oxidized-Plastocyanins [inside] (rxn57746)
Consumed in:
- Plastoquinol-9 + 2 Oxidized-Plastocyanins <=> 2 H+ + Plastoquinone A + 2 Plastocyanin-Reduced (rxn20595, EC 1.10.9.1, 1.10.99.1)
- e- + Oxidized-Plastocyanins <=> Plastocyanin-Reduced (rxn23077)
- 2 Oxidized-Plastocyanins + plastoquinol A <=> 4 H+ + Plastoquinone A + 2 Plastocyanin-Reduced (rxn37613, EC 1.10.9.1)
- Oxidized-Plastocyanins [inside] + Reduced-ferredoxins [outside] <=> hn [inside] + Oxidized-ferredoxins [outside] + Plastocyanin-Reduced [inside] (rxn42904, EC 1.97.1.12)
- 2 H+ [outside] + Plastoquinol-9 [inside] + 2 Oxidized-Plastocyanins [inside] <=> 4 H+ [inside] + Plastoquinone A [inside] + 2 Plastocyanin-Reduced [inside] (rxn47815, EC 7.1.1.f)
- e- [outside] + Oxidized-Plastocyanins [inside] <=> Plastocyanin-Reduced [inside] (rxn59226)
- 2 H+ [inside] + Oxidized-Plastocyanins [outside] + a semiplastoquinone [outside] <=> 2 H+ [outside] + Plastoquinone A [outside] + Plastocyanin-Reduced [outside] (rxn59361)
- Plastoquinol-9 [inside] + Oxidized-Plastocyanins [outside] <=> H+ [inside] + H+ [outside] + Plastocyanin-Reduced [outside] + a semiplastoquinone [inside] (rxn59371)